NARX-MONOMER (cpd29420) in ModelSEED biochemistry

Formed in:
- NARL-MONOMER + PHOSPHO-NARX <=> NARX-MONOMER + PHOSPHO-NARL (rxn28027)
- NARP-MONOMER + PHOSPHO-NARX <=> NARX-MONOMER + PHOSPHO-NARP (rxn28029)
Consumed in:
- ATP + NARX-MONOMER <=> ADP + PHOSPHO-NARX (rxn28031)